MNXR193466: GDP-Man:alpha-L-Rha-(1->3)-alpha-D-Gal-PP-Und beta-1,4-mannosyltransferase

Reaction: GDP + beta-D-Man-(1->4)-alpha-L-Rha-(1->3)-alpha-D-Gal-diphospho-di-trans,octa-cis-undecaprenol + H(+) = GDP-alpha-D-mannose + alpha-L-rhamnosyl-(1->3)-alpha-D-galactosyl-1-diphospho-di-trans,octa-cis-undecaprenol
Mass and charge balanced.
EC numbers: 2.4.1.383 (GDP-Man:alpha-L-Rha-(1->3)-alpha-D-Gal-PP-Und beta-1,4-mannosyltransferase)

The same reaction in each source database:
- MetaCyc RXN-21852: GDP-alpha-D-mannose + alpha-L-Rha-(1->3)-alpha-D-Gal-PP-Und => beta-D-Man--(1->4)-alpha-L-Rha-(1->3)-alpha-D-Gal-PP-Und + GDP + H+
- Rhea 66960: alpha-L-rhamnosyl-(1->3)-alpha-D-galactosyl-1-diphospho-di-trans,octa-cis-undecaprenol + GDP-alpha-D-mannose = beta-D-Man-(1->4)-alpha-L-Rha-(1->3)-alpha-D-Gal-diphospho-di-trans,octa-cis-undecaprenol + GDP + H(+)
